A biosynthetic gene cluster
Organism: Serratia sp. (NCBI taxon 616)
Biosynthetic class: PKS
Locus: AJ833001.1
Annotation: completeness unknown, quality questionable.

Genes, in cluster order
- CAH55628.1 (262 aa, + strand): putative NADH oxidase. predicted role: biosynthetic, additional
- pigA (CAH55629.1; 386 aa, + strand): putative acyl-CoA dehydrogenase, PigA. predicted role: biosynthetic, additional; domains Acyl-CoA_dh_N, Acyl-CoA_dh_M, Acyl-CoA_dh_1
- pigB (CAH55630.1; 670 aa, + strand): hypothetical protein
- pigC (CAH55631.1; 890 aa, + strand): putative phosphoenolpyruvate-utilizing enzyme. predicted role: biosynthetic; domains PPDK_N
- pigD (CAH55632.1; 866 aa, + strand): hypothetical protein
- pigE (CAH55633.1; 853 aa, + strand): putative aminotransferase. predicted role: biosynthetic, additional; domain order Aminotran_3
- pigF (CAH55634.1; 348 aa, + strand): putative O-methyl transferase. predicted role: biosynthetic, additional
- pigG (CAH55635.1; 87 aa, + strand): putative peptidyl carrier protein. predicted role: biosynthetic, additional
- pigH (CAH55636.1; 653 aa, + strand): putative aminotransferase. predicted role: biosynthetic; domain order PP-binding - PP-binding - Aminotran_1_2
- pigI (CAH55637.1; 491 aa, + strand): putative L-prolyl-AMP ligase. predicted role: biosynthetic; domain order AMP-binding
- pigJ (CAH55638.1; 770 aa, + strand): putative Beta-ketomyristol-ACP synthase. predicted role: biosynthetic; domain order PKS_KS(Iterative-KS)
- pigK (CAH55639.1; 104 aa, + strand): hypothetical protein
- pigL (CAH55640.1; 234 aa, + strand): putative 4'-phosphopantetheinyl transferase. predicted role: biosynthetic, additional
- pigM (CAH55641.1; 359 aa, + strand): hypothetical protein
- pigN (CAH55642.1; 242 aa, + strand): putative oxidoreductase
- pigO (CAH55643.1; 157 aa, + strand): hypothetical protein
- CAH55644.1 (299 aa, - strand): hypothetical protein

References: PMID 15528645

This cluster makes prodigiosin (MIBiG BGC0000258).

Compounds
- prodigiosin: C20H25N3O, 323.1998 Da; SMILES CCCCCC1=C(NC(=C1)/C=C\2/C(=C/C(=C/3\C=CC=N3)/N2)OC)C; database ids pubchem:5351169